Regulon: L19_leader regulon
Species: Clostridium scindens ATCC 35704
Database: RegPrecise 3
Biological process: Ribosome biogenesis
Regulator family: RF00556
Regulog: L19_leader - Clostridiaceae
Regulator type: RNA regulatory element
Size: 1 genes in 1 operons
Method: comparative genomics reconstruction; positions are relative to the first gene's start codon

Regulated operons:
- rplS. Element: AGATGGTCCTCTAGT... at -60 (score 19.5). Genes: rplS (CLOSCI_01325): LSU ribosomal protein L19p.
